Type: synthetic organic

Targets:
- epidermal growth factor receptor [EGFR] (inhibitor, inhibition; pIC50 8.3; human)
- epidermal growth factor receptor [EGFR] (inhibitor, inhibition; pIC50 7.0; human)

Ligand: C34 [Zhu et al., 2023]